Menaquinone biosynthesis in Myxococcus xanthus (strain DK1622)

Class: Quinol/quinone metabolism

Member: 2-succinyl-5-enolpyruvyl-6-hydroxy-3-cyclohexene-1-carboxylate synthase, gene menD (MXAN_3528), UniProt Q1D6K1, EC 2.2.1.9
  isochorismate + 2-oxoglutarate + H(+) = 5-enolpyruvoyl-6-hydroxy-2-succinyl-cyclohex-3-ene-1-carboxylate + CO2 [RHEA:25593]
  Cofactors: Mg(2+), Mn(2+), thiamine diphosphate
  Function: Catalyzes the thiamine diphosphate-dependent decarboxylation of 2-oxoglutarate and the subsequent addition of the resulting succinic semialdehyde-thiamine pyrophosphate anion to isochorismate to yield 2-succinyl-5-enolpyruvyl-6-hydroxy-3-cyclohexene-1-carboxylate (SEPHCHC).
  Evidence for the pathway: by sequence model
